A KEGG ortholog group

## Functional classification
* KEGG Orthology (KO) > Brite Hierarchies > Protein families: genetic information processing > DNA replication proteins
* DNA replication proteins > Eukaryotic type > DNA Replication Termination Factors > Other termination factors

This ortholog is replication termination factor 2.
KEGG ortholog K25186
Symbol: RTF2

## Genes in model organisms
* Homo sapiens (human): RTF2
* Mus musculus (house mouse): Rtf2
* Drosophila melanogaster (fruit fly): CG6443
* Caenorhabditis elegans (nematode): tads-1
* Arabidopsis thaliana (thale cress): AT5G58020
* Rattus norvegicus (rat): Rtf2
* Danio rerio (zebrafish): rtf2
* Schizosaccharomyces pombe (fission yeast): rtf2
* Oryza sativa japonica (Japanese rice): 4340324

## References
* Kottemann MC et al. Removal of RTF2 from Stalled Replisomes Promotes Maintenance of Genome Integrity. Mol Cell 69:24-35.e5 (2018) PMID:29290612
